2-arachidonoyl glycerol synthesis pathway
Fatty Acid Modulation of the Endocannabinoid System and the Effect on Food Intake and Metabolism. Shaan S. Naughton, et al. Int J Endocrinol. 2013;2013:361895. PMC3677644, F2

2-arachidonoyl glycerol synthesis pathway. Pathways involved in the synthesis of 2-arachidonoyl glycerol from dietary linoleic acid and arachidonic acid, as well as from phosphatidylinositol, phosphatidylinositol bisphosphate, phosphatidylcholine and phosphatidic acid. Adapted from the works of Salem et al. [], Venance et al. [], Kondo et al. [], and Tsutsumi et al. [].
